MNXR189976: CMP-N-acetylneuraminate:lactosylceramide alpha-2,3-N-acetylneuraminyltransferase

Reaction: CMP + N-Acetyl-D-galactosaminyl-(N-acetylneuraminyl)-D-galactosyl-D-glucosylceramide = CMP-N-acetyl-beta-neuraminate + a ganglioside GA2 (d18:1(4E))
Not balanced or not checked.
EC numbers: 2.4.3.9 (lactosylceramide alpha-2,3-sialyltransferase)

The same reaction in each source database:
- KEGG R04630 (CMP-N-acetylneuraminate:lactosylceramide alpha-2,3-N-acetylneuraminyltransferase): CMP-N-acetylneuraminate + GA2 <=> CMP + N-Acetyl-D-galactosaminyl-(N-acetylneuraminyl)-D-galactosyl-D-glucosylceramide
- MetaCyc RXN-18292: CMP-N-acetyl-beta-neuraminate + a ganglioside GA2 => a ganglioside GM2 + CMP + H+
